Glycan: (Gal)2 (GalNAc)1 (Glc)1 (Kdo)1 (Lgro-manHep)1 (Neu5Ac)3 (P)1
KEGG glycan G03879

## Properties
Mass: 2073.7
Composition: (Gal)2 (GalNAc)1 (Glc)1 (Kdo)1 (Lgro-manHep)1 (Neu5Ac)3 (P)1

## Cross-references
CCSD
GlyTouCan: G28014BW
JCGGDB: JCGG-STR010525
